The Neuropilin and Tolloid-like (Neto) Family (TC 8.A.47)

Transporter Classification Database family. Class 8: Accessory Factors Involved in Transport; subclass 8.A: Auxiliary transport proteins. 8 transport systems.

8.A.47.1.1  Neuropilin and tolloid-like 1 (Neto1 or BTCL1) protein of 533 aas and 2 TMSs (Copits and Swanson 2012; Howe 2014). It is involved in the development and/or maintenance of neuronal circuitry and is an accessory subunit of the neuronal N-methyl-D-aspartate receptor (NMDAR), critical for maintaining the abundance of GRIN2A-containing NMDARs in the postsynaptic density. It also regulates long-term NMDA receptor-dependent synaptic plasticity and cognition, at least in the context of spatial learning and memory (Michishita et al. 2004).
  Example: Neto 1 of Homo sapiens [Animals]
  Protein: NETO1 (Q8TDF5) - Neuropilin and tolloid-like protein 1 - Homo sapiens (Human) - 1 TMS - Secreted

8.A.47.1.2  Neuropilin and tolloid-like protein 2, Neto2 (Neto-2; Neto 2) or BTCL2, of 525 aas and 2 TMSs, one N-terminal and a second near the C-terminus of the protein (Copits and Swanson 2012). It is an accessory subunit of neuronal kainate-sensitive glutamate receptors, GRIK2 and GRIK3. It increases kainate-receptor channel activity, slowing the decay kinetics of the receptors, without affecting their expression at the cell surface, and increasing the open probability of the receptor channels. It modulates the agonist sensitivity of kainate receptors and slows the decay of kainate receptor-mediated excitatory postsynaptic currents (EPSCs), thus directly influencing synaptic transmission. Neto1 and Neto2 are auxiliary subunits of kainate-type glutamate receptors (KARs) that regulate KAR trafficking and gating (Li et al. 2019). CryoEM structures of homotetrameric GluK2 in complex with NETO2 have been published; NETO2 accesses two broad faces of kainate receptors (He et al. 2021).
  Example: Neto2 pf Homo sapiens [Animals]
  Protein: NETO2 (Q8NC67) - Neuropilin and tolloid-like protein 2 - Homo sapiens (Human) - 1 TMS - Membrane / Single-pass type I membrane protein

8.A.47.1.3  Procollagen C-endopeptidase enhancer 1 isoform X2 of 477 aas and 1 N-terminal TMS.
  Example: Peptidase of Urocitellus parryii (Arctic ground squirrel)
  Substrates: protein
  Protein: XP_026268916.1 - procollagen C-endopeptidase enhancer 1 isoform X2 - Urocitellus parryii - 1 TMS

8.A.47.1.4  Supressor of lurcher protein, Sol-1, of 594 aas and 2 TMSs, one N-terminal and one C-terminal. Sol1 is an accessory protein required for glutamate-gated currents that participate in the gating of non-NMDA (N-methyl-D-aspartate) ionotropic glutamate receptors such as Glr-1. It is predicted to contain four extracellular beta-barrel-forming domains known as CUB domains. SOL-1 and GLR-1 colocalize to the cell surface and can be co-immunoprecipitated. By recording from neurons expressing GLR-1, SOL-1 is selectively required for glutamate-gated currents (Zheng et al. 2004) and regulates desensitization (Walker et al. 2006).
  Example: Sol-1 of Caenorhabditis elegans
  Protein: sol-1 (Q93212) - Suppressor of lurcher protein 1 - Caenorhabditis elegans - 1 TMS - Cell junction / Single-pass type I membrane protein

8.A.47.1.5  Neuropilin-1, NRP1, of 923 aas and 2 TMSs, N- and C-terminal. NRP1 localizes to mitochondria and interacts with the mitochondrial transporter, ABCB8 (TC# 3.A.1.201.22). NRP1 loss reduces ABCB8 levels, resulting in iron accumulation, iron-induced mitochondrial superoxide production, and iron-dependent EC senescence. The region of this protein that is homologous to other members of the Neuropilin (Neto) family are residues 26 to 245. Then there is a repeat sequence of about 120 residues, from 278 to 424 and repeated in residues 436 to 583. Residues 601 to the end show similarity to Meprin A (TC#8.A.77.2.1). NRP1 regulates mitochondrial iron transport via interaction with ABCB8/MITOSUR (Issitt et al. 2019). Neuropilin-1 mediates SARS-CoV-2 infection of astrocytes in brain organoids, inducing inflammation leading to dysfunction and death of neurons (Kong et al. 2022). Angiotensin converting enzyme 2 (ACE-2), transmembrane serine protease 2 (TMPRSS-2) and Neuropilin-1 cellular receptors support the entry of SARS-CoV-2 into susceptible human target cells including astrocytes in the blood brain barrier (BBB) (Malik et al. 2023). Neuropilin-1 interacts with VE-cadherin and TGFBR2 to stabilize adherens junctions and prevent activation of an endothelium under flow; it more generally stabilizes protein complexes at cell-cell junctions while supression endothelial inflamation (Bosseboeuf et al. 2023). Neuropilin-1 is essential for vascular endothelial growth factor A-mediated increase of sensory neuron activity and development of pain-like behaviors (Gomez et al. 2023). Neuropilin 1 promotes unilateral ureteral obstruction-induced renal fibrosis via RACK1 in Renal tubular epithelial cells (Hou and Du 2023).
  Example: NRP1 of Homo sapiens
  Protein: NRP1 (O14786) - Neuropilin-1 - Homo sapiens (Human) - 1 TMS - Secreted
  Structures: 1KEX, 2QQI, 2QQM, 2QQN, 3I97, 4DEQ, 4RN5, 5C7G, 5IJR, 5IYY, 5J1X, 5JGI, 5JGQ, 5JHK, 5L73, 6FMC, 6FMF

8.A.47.1.6  Neuropilin-2 of 931 aas and 2 TMSs, N- and C-terminal. It is a high affinity receptor for semaphorins 3C, 3F, VEGF-165 and VEGF-145 isoforms of VEGF, and the PLGF-2 isoform of PGF. It acts as a receptor for human cytomegalovirus pentamer-dependent entry in epithelial and endothelial cells (Martinez-Martin et al. 2018). Neuropilin-2 regulates androgen-receptor transcriptional activity in advanced prostate cancer (Dutta et al. 2022).
  Example: Neuropilin-2 of Homo sapiens
  Protein: NRP2 (O60462) - Neuropilin-2 - Homo sapiens (Human) - Secreted

8.A.47.1.7  Proteinase R of 665 aas and 1 N-terminal TMS.
  Example: Proteinase R of Holothuria leucospilota
  Substrates: protein
  Protein: KAJ8019623.1 - Proteinase R - Holothuria leucospilota

8.A.47.1.8  Tolloid-like protein 1 isoform X4 of 822 aas and 2 TMSs, N- and C-terminal.
  Example: Tolloid-like protein of Solenopsis invicta (red fire ant)
  Substrates: protein
  Protein: XP_039306029.1 - tolloid-like protein 1 isoform X4 - Solenopsis invicta - 1 TMS